# Sprouty
Organism: Homo sapiens
Source: UniProt family, family

Members (4):
- SPRY1, SPRY2, SPRY3, SPRY4